MNXR163050: TRPDRD nuclear transport

Reaction: Reduced tryparedoxin [side 1] = Reduced tryparedoxin [side 2]
Mass and charge balanced. Transport between compartments.

The same reaction in each source database:
- BiGG TRPDRDtn (TRPDRD nuclear transport): Reduced tryparedoxin XH2 [nucleus] = Reduced tryparedoxin XH2 [cytosol]
